NFASC
Type: protein
Organism: Homo sapiens
Identifier: O94856
Protein name: Neurofascin

Targets:
1. NFASC up-regulates the quantity of ANK1 by relocalization. PMID 7961622
2. NFASC up-regulates the quantity of ANK2 by relocalization. PMID 7961622
3. NFASC up-regulates the quantity of ANK3 by relocalization. PMID 7961622